Arginine Vasopressin Receptor Signaling and Functional Outcomes in Heart Failure
Arginine Vasopressin Receptor Signaling and Functional Outcomes in Heart Failure. Melissa A. Wasilewski, et al. Cell Signal. ;28(3):224-233. PMC4972451, F3

AVP stimulation of V1AR on CM leads to enhanced protein synthesis and cellular hypertrophy in phospholipase C (PLC)-protein kinase C (PKC)-dependent increases in calcium and c-fos. AVP-induced hypertrophy also increases atrial myosin light chain-1 (ALC-1) activation via a Ca2+-calmodulin-calcineurin-NFAT pathway. G protein-coupled receptor kinase (GRK)-dependent V1AR signaling decreases beta-adrenergic receptor (βAR) responsiveness and increases cell survival during hypoxia. V1AR signaling also increases ventricular differentiation and maturation via GATA-4 regulation. AVP also alters cellular metabolism, increasing glycolysis and decreasing fatty acid oxidation.
